Curated chemical-gene interactions, Comparative Toxicogenomics Database
Organism: Homo sapiens

The compound results in decreased activity of protein:
- CCND1, CDK2, CDK4, E2F1, E2F2, E2F3 (PMID 25699604)

The compound results in increased acetylation of protein:
- H2BC11, NUCLEOLIN, NPM1, PEX14, PTMS (PMID 25699604)

The compound results in increased activity of protein:
- CDKN2A, RB1, RBL1, RBL2 (PMID 25699604)

The compound results in increased expression of protein:
- BBC3, CDKN1A, TP53 (PMID 25699604)

The compound results in increased expression of mRNA:
- CDKN1A (PMID 25699604)

Interactions in context:
- Etoposide promotes the reaction [the compound results in increased expression of BBC3 protein] (PMID 25699604)
- the compound promotes the reaction [Etoposide results in increased expression of BBC3 protein] (PMID 25699604)
- Etoposide promotes the reaction [the compound results in increased expression of CDKN1A protein] (PMID 25699604)
- the compound promotes the reaction [Etoposide results in increased expression of CDKN1A protein] (PMID 25699604)
- Etoposide promotes the reaction [the compound results in increased expression of TP53 protein] (PMID 25699604)
- the compound promotes the reaction [Etoposide results in increased expression of and results in increased acetylation of TP53 protein] (PMID 25699604)

Effects on cell and tissue processes:
- the compound results in increased histone H2B-K12 acetylation, in HCT116 Cells (PMID 25699604)
- the compound results in increased histone H3-K18 acetylation, in HCT116 Cells (PMID 25699604)
- the compound results in increased histone H3-K27 acetylation, in HCT116 Cells (PMID 25699604)
- the compound results in increased histone H3-K56 acetylation, in HCT116 Cells (PMID 25699604)
- the compound results in increased histone H3-K9 acetylation, in HCT116 Cells (PMID 25699604)
- the compound results in increased histone H4-K5 acetylation, in HCT116 Cells (PMID 25699604)
- the compound results in increased histone H4-K8 acetylation, in HCT116 Cells (PMID 25699604)
- the compound results in increased negative regulation of histone deacetylase activity, in HCT116 Cells (PMID 25699604)
- the compound results in decreased positive regulation of cell migration, in Mammary Glands, Human, Cell Line, Tumor (PMID 25699604)
- the compound results in decreased positive regulation of cell population proliferation, in Mammary Glands, Human, Cell Line, Tumor (PMID 25699604)
- the compound results in decreased positive regulation of cell population proliferation, in Colon, Cell Line, Tumor (PMID 25699604)
- the compound results in decreased positive regulation of cell population proliferation, in Brain, Cell Line, Tumor (PMID 25699604)
- the compound results in decreased positive regulation of cell population proliferation, in Ovary, Cell Line, Tumor (PMID 25699604)
- the compound results in decreased positive regulation of cell population proliferation, in Kidney, Cell Line, Tumor (PMID 25699604)
- the compound results in decreased positive regulation of cell population proliferation, in Prostate, Cell Line, Tumor (PMID 25699604)
- the compound results in decreased positive regulation of cell population proliferation, in Lung, Cell Line, Tumor (PMID 25699604)
- the compound results in decreased positive regulation of cell population proliferation, in Leukocytes, Cell Line, Tumor (PMID 25699604)
- the compound results in decreased positive regulation of cell population proliferation, in Melanocytes, Cell Line, Tumor (PMID 25699604)
- the compound results in decreased positive regulation of cell population proliferation, in Hep G2 Cells (PMID 25699604)
- the compound results in decreased positive regulation of G1/S transition of mitotic cell cycle, in Mammary Glands, Human, Cell Line, Tumor (PMID 25699604)

Compound: UF010 compound (MeSH C000602704)
